LYPLA1 (lysophospholipase I)
Signalling relations curated in SPIKE. Organism: Homo sapiens.

- Interacts with: IKBKE (Y2H) [PMID 17145710]; ANXA2 (IP) [PMID 16189514]; VHL (Y2H) [PMID 17145710]